Type: protein
Organism: Homo sapiens

Targets:
[this protein] is a component of SETDB1/[this protein]/CHD7 (complex). PMID 21952300
[this protein] up-regulates the activity of CREBBP by phosphorylation. PMID 14720327
[this protein] up-regulates STAT3 by phosphorylation at Ser727. PMID 17563747
[this protein] up-regulates the activity of YAP1 by phosphorylation at Ser128. PMID 27979971
[this protein] down-regulates the activity of FOXO1 by phosphorylation at Ser329. PMID 20061393
[this protein] down-regulates LEF1 by phosphorylation at Thr155, Ser166. PMID 12556497
[this protein] down-regulates the quantity of LEF1 by phosphorylation. PMID 16714285
[this protein] down-regulates the activity of MYB by phosphorylation. PMID 23935942
[this protein] down-regulates NOTCH1 by phosphorylation. PMID 20118921
[this protein] down-regulates the activity of RPTOR by phosphorylation at Ser863. PMID 26588989
[this protein] down-regulates TCF4 by phosphorylation. PMID 2861485
[this protein] down-regulates TCF7L2 by phosphorylation at Thr212, Thr201. PMID 12556497
[this protein] down-regulates the quantity of TCF7L2 by phosphorylation. PMID 16714285

Regulator: NLK
Identifier: Q9UBE8
Protein name: Serine/threonine-protein kinase NLK